DEGS1, delta(4)-desaturase, sphingolipid 1 (Homo sapiens)
=========================================================

Lipid-related gene in the LIPID MAPS Proteome Database (LMP000280). Gene ID 8560. UniProt O15121.

Synonyms: DEGS; DEGS-1; DES1; Des-1; FADS7; MLD
Map Location: 1q42.11
EC Number: 1.14.-.-
Summary: This gene encodes a member of the membrane fatty acid desaturase family which is responsible for inserting double bonds into specific positions in fatty acids. This protein contains three His-containing consensus motifs that are characteristic of a group of membrane fatty acid desaturases. It is predicted to be a multiple membrane-spanning protein localized to the endoplasmic reticulum. Overexpression of this gene inhibited biosynthesis of the EGF receptor, suggesting a possible role of a fatty acid desaturase in regulating biosynthetic processing of the EGF receptor. [provided by RefSeq, Mar 2010]
Function: Has sphingolipid-delta-4-desaturase activity. Converts D-erythro-sphinganine to D-erythro-sphingosine (E-sphing-4-enine).
Ptm: Myristoylation can target the enzyme to the mitochondria leading to an increase in ceramide levels.
Similarity: Belongs to the fatty acid desaturase family. DEGS subfamily.
Subcellular Location: Mitochondrion. Endoplasmic reticulum membrane; Multi-pass membrane protein.
Tissue Specificity: Ubiquitous.
KEGG pathways: Sphingolipid metabolism
Reactome pathways: Sphingolipid de novo biosynthesis
GO function: electron carrier activity (TAS); oxidoreductase activity, acting on paired donors, with incorporation or reduction of molecular oxygen (IEA)
GO process: small molecule metabolic process (TAS); sphingolipid biosynthetic process (TAS); sphingolipid metabolic process (TAS); unsaturated fatty acid biosynthetic process (TAS)
GO component: endoplasmic reticulum (TAS); endoplasmic reticulum membrane (TAS); integral component of plasma membrane (TAS); membrane (TAS); mitochondrion (IEA)
Domains: Fatty acid desaturase, type 1; Sphingolipid delta4-desaturase; Sphingolipid delta4-desaturase, N-terminal